A biochemical reaction

[Equation]
Butanoyl-CoA + NAD+ <=> Crotonoyl-CoA + NADH + H+

[Compounds]
  NAD+ (C00003, C21H28N7O14P2)
  NADH (C00004, C21H29N7O14P2)
  H+ (C00080, H)
  Butanoyl-CoA (C00136, C25H42N7O17P3S)
  Crotonoyl-CoA (C00877, C25H40N7O17P3S)

[Substrate-product pairs]
  NAD+ / NADH (RC00001)
  Butanoyl-CoA / Crotonoyl-CoA (RC00076)

[Pathways]
  Lysine degradation (map00310)
  Butanoate metabolism (map00650)
  Metabolic pathways (map01100)
  Biosynthesis of secondary metabolites (map01110)
  Microbial metabolism in diverse environments (map01120)
  Carbon metabolism (map01200)

Name of this reaction: butanoyl-CoA:NAD+ trans-2-oxidoreductase
KEGG reaction R01171

[Enzymes]
  trans-2-enoyl-CoA reductase (NAD+) (EC 1.3.1.44)

[Orthologs]
  enoyl-[acyl-carrier protein] reductase / trans-2-enoyl-CoA reductase (NAD+) (fabV, ter, K00209)

[Cross-references]
  RHEA: 52575
